Pathway figure: Targeting of the PI3 K/AKT/GSK3B Pathway in Parkinson's Disease: A Therapeutic Blueprint
Paper: Targeting of the PI3 K/AKT/GSK3β Pathway in Parkinson's Disease: A Therapeutic Blueprint. Raed AlRuwaili, et al. Mol Neurobiol. 2025 Jun 5;62(11). PMC12511164, F2
Candidate Homo sapiens genes, from OCR of the figure and alias matching: PIK3R1, PIK3R2, ARHGEF7, CBFA2T2, PPP1R13B, PPP1R12C, PIK3CA, GABPA, NFE2L2, CUX1, SART3, PIK3CB, PIK3CD, PIK3CG, PIK3R3, PIK3R4, PIK3R5, PIK3R6, PTEN, IMMT, AKT1, AKT2, AKT3, KEAP1, GSK3A, GSK3B

Caption: PI3 K/AKT/GSK3β signaling pathway
